MNXR199338: lipid-A-disaccharide synthase

Reaction: UDP (MNXM1102128) + a lipid A disaccharide (MNXM1562958) + H(+) (MNXM1) = a lipid X (MNXM1562961) + UDP-2-N,3-O-bis[(3R)-3-hydroxyacyl]-alpha-D-glucosamine (MNXM1563155)
Mass and charge balanced.
EC numbers: 2.4.1.182 (lipid-A-disaccharide synthase)

The same reaction in each source database:
- MetaCyc RXN-22484: a lipid X + UDP-2-N,3-O-bis[(3R)-3-hydroxyacyl]-alpha-D-glucosamine => a lipid A disaccharide + UDP + H+
